DMK-9 (cpd25805) in ModelSEED biochemistry

formula C55H78O2, charge 0, mass 770.0; SMILES CC(C)=CCC/C(C)=C/CC/C(C)=C/CC/C(C)=C/CC/C(C)=C/CC/C(C)=C/CC/C(C)=C/CC/C(C)=C/CC/C(C)=C/CC1=CC(=O)c2ccccc2C1=O; InChIKey MZHQKWYODJVUBB-RNFPTGGASA-N

Synonyms: 2-demethylmenaquinone-9; demethylmenaquinone-9

MetaCyc CPD-9733

Formed in:
- Acceptor + DMKH2-9 <=> DMK-9 + Donor-H2 (rxn21452)
Consumed in:
- NADPH + H+ + DMK-9 <=> NADP + DMKH2-9 (rxn36800, EC 1.6.5.2)
- NADH + H+ + DMK-9 <=> NAD + DMKH2-9 (rxn36801, EC 1.6.5.2)